Protein complexes predicted from mass spectrometry experiments, hu.MAP 3.0, confidence level 6 of 6 (1 is the highest)
Organism: Homo sapiens
Each line gives the genes, then the name.

DNAH7, STARD7 -> Complex 14205.1
CSRP2, ZC3HAV1L -> Complex 14206.1
N4BP1, USP2, NPSR1, CAPN12, IL38, OTUB2 -> Complex 14207.1
OR5F1, FABP1, TRAT1, HYCC2, GNPNAT1, SPMIP9, CIMIP5 -> Complex 14208.1
FABP1, TRAT1, GNPNAT1, SPMIP9 -> Complex 14209.1
GLRA3, GABRB3, GABRB2 -> Complex 14210.1
WARS1, CHORDC1 -> Complex 14211.1
TATDN2, SPACA1, DDIT4 -> Complex 14212.1
TIGD2, JRKL -> Complex 14213.1
PPM1B, PPM1A, CERKL, RASL11B -> Complex 14214.1
HTRA3, DEFA5, ARHGAP19, ZBTB33, SHLD2, BMPER, EPHA6 -> Complex 14215.1
PDCL2, ACTRT1, ACTRT3 -> Complex 14216.1
NICOL1, LRRC52, OR10A4 -> Complex 14217.1
SLPI, SPRR1B, SPRR2D, FABP5, ITGA9, PRSS16 -> Complex 14218.1
UBA7, GRIP1 -> Complex 14219.1
TCHH, ANKH -> Complex 14220.1
SBNO1, ACRBP, FN3KRP -> Complex 14221.1
ACKR3, GJB2, GJA3 -> Complex 14222.1
VASH1, ISOC2, MCEE -> Complex 14223.1
HMX2, LHPP, HDHD2, MYG1, SERTAD1 -> Complex 14224.1
MSR1, ARHGEF18, MAGEE2 -> Complex 14225.1
UBFD1, SP1, XPNPEP1, ST3GAL5 -> Complex 14226.1
NRP1, KCTD9, TMEM116 -> Complex 14227.1
TIPRL, FUCA1, CFAP52 -> Complex 14228.1
CAPN8, CAPNS1, CAPN1, CAPN2, CAST, FNTB, LIX1L -> Complex 14229.1
LPXN, PTPN12, BTK, PLEKHH2, PSTPIP2, PLEKHH1, R3HDM2, ZBTB12 -> Complex 14230.1
DAPK1, UBE3B -> Complex 14231.1
CHTF8, RFC4, RFC2, RFC5, RFC3, CHTF18, UHRF2, ATAD5, DSCC1, ESF1 -> Complex 14232.1
MAN2B1, SPINK4, IGSF3, LAMB1, LAMC1, NID1, IDO1, LAMA1, BTD, NID2, LAMA4, LAMA3, PPT2, LAMC3 -> Complex 14233.1
BTG1, BTG2, CNOT7, RAD54L2 -> Complex 14234.1
GLA, HEXB, PLA2G15, GAL3ST1 -> Complex 14235.1
PET100, ZNF836, TCP11L1 -> Complex 14236.1
ATP5MGL, SDR39U1 -> Complex 14237.1
MARCHF6, GLRA2, TMEM87A, KCNK4 -> Complex 14238.1
PNMA6A, WHR1, ANTXR2, ZCCHC12, ZSCAN2, PNMA8A, PNMA1, MOAP1 -> Complex 14239.1
C7, CCDC141, DNAJC25 -> Complex 14240.1
TROAP, TPBG, FAM120B, MDFI, UNK -> Complex 14241.1
PAX3, SPIN4, SPIN3, YRDC, SPIN2B, SPINDOC, CGGBP1, SPIN1 -> Complex 14242.1
PIP5KL1, Q6GMV1, PHLDA1 -> Complex 14243.1
PNMA6A, WHR1, ZCCHC12, ZSCAN2, PNMA8A, PNMA1, MOAP1 -> Complex 14244.1
